UBE2C
Type: protein
Organism: Homo sapiens
Identifier: O00762
Protein name: Ubiquitin-conjugating enzyme E2 C

Curated causal relations that act on it:
1. AR (Androgen receptor) increases the expression of UBE2C by transcriptional regulation.
  Evidence (PMID 19632176; Homo sapiens): The evolution of prostate cancer from an androgen-dependent state (ADPCa) to one that is androgen-independent (AIPCa) marks its lethal progression. The androgen receptor (AR) is essential in both, though its function in AIPCa is poorly understood. We have defined the direct AR-dependent target genes in both AIPCa and ADPCa by generating AR-dependent gene expression profiles and AR cistromes. In contrast to ADPCa, AR selectively up-regulates M-phase cell cycle genes in AIPCa including UBE2C, a gene that inactivates the M-phase checkpoint.
2. Ub:E1 (UBA1 substrate) (complex: UBA1, Ubiquitin) up-regulates the activity of UBE2C by ubiquitination.
  Evidence (PMID 34199813; Homo sapiens): The ubiquitination process is mediated sequentially by three classes of enzymes consisting of a Ub-activating enzyme E1, a Ub-conjugating enzyme E2, and a Ub ligase E3. Ub is first activated by E1 in an adenosine 5′-triphosphate (ATP)-dependent manner t
3. Ub:E1 (UBA6 substrate) (complex: UBA6, Ubiquitin) up-regulates the activity of UBE2C by ubiquitination.
  Evidence (PMID 34199813; Homo sapiens): The ubiquitination process is mediated sequentially by three classes of enzymes consisting of a Ub-activating enzyme E1, a Ub-conjugating enzyme E2, and a Ub ligase E3. Ub is first activated by E1 in an adenosine 5′-triphosphate (ATP)-dependent manner t